Organism: Homo sapiens
Category: Metabolite Pathway / Disease

Description:
Hyperphenylalaninemia due to dihydropteridine reductase deficiency (DHPR) is the high presence of phenylalanine in the system/blood caused by a genetic mutation. More specificially, mutations in the QDPR gene are the root cause of the condition. One observes that such a mutation results in an error encoding a reductase enzyme, and from there a chain reaction of effects lead to the observed effects of the disease. The mutation is autosomal recessive. When tetrahydrobiopterin levels drop, the breakdown of many several amino acids, such as phenylalanine, is reduced and as a result their levels in the blood augment. Symptoms of hyperphenylalaninemia due to dihydropteridine reductase deficiency include: dysphagia, global development delay, microcephaly, and intellectual disability (among others). Treatment consists of BH4 supplements as well as other medical treatments.

Reactions:
1. Guanosine triphosphate + Water => Formic acid + Formamidopyrimidine nucleoside triphosphate; enzyme: GTP cyclohydrolase (GCH1, GCHFR); EC 3.5.4.16; in Cytosol
2. Formamidopyrimidine nucleoside triphosphate + Water => Formic acid + 2,5-Diaminopyrimidine nucleoside triphosphate; enzyme: GTP cyclohydrolase (GCH1, GCHFR); EC 3.5.4.16; in Cytosol
3. 2,5-Diaminopyrimidine nucleoside triphosphate => 2,5-Diamino-6-(5'-triphosphoryl-3',4'-trihydroxy-2'-oxopentyl)-amino-4-oxopyrimidine; enzyme: GTP cyclohydrolase (GCH1, GCHFR); EC 3.5.4.16; in Cytosol
4. 2,5-Diamino-6-(5'-triphosphoryl-3',4'-trihydroxy-2'-oxopentyl)-amino-4-oxopyrimidine => Dihydroneopterin triphosphate + Water; enzyme: GTP cyclohydrolase (GCH1, GCHFR); EC 3.5.4.16; in Cytosol
5. Transport: Dihydroneopterin triphosphate [Mitochondrial Matrix] => Dihydroneopterin triphosphate [Cytoplasm]
6. Dihydroneopterin triphosphate => Dyspropterin + PPPi; enzyme: 6-pyruvoyl tetrahydrobiopterin synthase (PTS); EC 4.2.3.12; in Cytosol
7. Transport: Dyspropterin [Cytoplasm] => Dyspropterin [Mitochondrial Matrix]
8. Dyspropterin + NADP => 6-Lactoyltetrahydropterin + NADPH; enzyme: Aldose reductase (AKR1B1); EC 1.1.1.21; in Cytosol
9. NAD + 6-Lactoyltetrahydropterin <=> 1-hydroxy-2-Oxopropyl tetrahydropterin + NADH; enzyme: Sepiapterin reductase (SPR); EC 1.1.1.153; in Cytosol
10. 6-Lactoyltetrahydropterin + NADP => Tetrahydrobiopterin + NADPH; enzyme: Sepiapterin reductase (SPR); EC 1.1.1.153; in Cytosol
11. NADP + Tetrahydrobiopterin + Water => 7,8-Dihydroneopterin + NADPH; enzyme: Dihydrofolate reductase (DHFR); EC 1.5.1.3; in Cytosol
12. 7,8-Dihydroneopterin => Neopterin; in Cytosol
13. 7,8-Dihydroneopterin + NADPH => NADP + Sepiapterin; enzyme: Carbonyl reductase [NADPH] 1 (CBR1); in Cytosol
14. 7,8-Dihydroneopterin + NADP => NADPH + Sepiapterin; enzyme: Sepiapterin reductase (SPR); EC 1.1.1.153; in Cytosol
15. NADP + Tetrahydrobiopterin => Dihydrobiopterin + NADPH; enzyme: Dihydropteridine reductase (QDPR); EC 1.5.1.34; in Cytosol
16. 6-Lactoyltetrahydropterin => Sepiapterin; in Cytosol
17. Dyspropterin + NADP => 6-Lactoyltetrahydropterin + NADPH; enzyme: Carbonyl reductase [NADPH] 1 (CBR1); in Cytosol
18. Dyspropterin + NADP => 1-hydroxy-2-Oxopropyl tetrahydropterin + NADPH; enzyme: Sepiapterin reductase (SPR); EC 1.1.1.153; in Cytosol
19. Dyspropterin + NADP => 6-Lactoyltetrahydropterin + NADPH; enzyme: Sepiapterin reductase (SPR); EC 1.1.1.153; in Cytosol

Linked pathways:
Purine Metabolism (SMP0000050) via Guanosine triphosphate

Proteins:
Dihydrofolate reductase (DHFR, P00374); GTP cyclohydrolase 1 feedback regulatory protein (GCHFR, P30047); Sepiapterin reductase (SPR, P35270); 6-pyruvoyl tetrahydrobiopterin synthase (PTS, Q03393); Carbonyl reductase [NADPH] 1 (CBR1, P16152); Dihydropteridine reductase (QDPR, P09417); Aldose reductase (AKR1B1, P15121); GTP cyclohydrolase 1 (GCH1, P30793)

Metabolites:
1-hydroxy-2-Oxopropyl tetrahydropterin; 2,5-Diamino-6-(5'-triphosphoryl-3',4'-trihydroxy-2'-oxopentyl)-amino-4-oxopyrimidine; 2,5-Diaminopyrimidine nucleoside triphosphate; 6-Lactoyltetrahydropterin; 7,8-Dihydroneopterin; Dihydrobiopterin; Dihydroneopterin triphosphate; Dyspropterin; Formamidopyrimidine nucleoside triphosphate; Formic acid; Guanosine triphosphate; NAD; NADH; NADP; NADPH; Neopterin; PPPi; Sepiapterin; Tetrahydrobiopterin; Water

References:
PMID 9744478, PMID 7110817, PMID 10727395, PMID 19234759, PMID 21550412, PMID 16338639, PMID 1520321, PMID 8068008, PMID 14702039, PMID 16572171

Pathway: Hyperphenylalaninemia Due to DHPR-Deficiency (SMP0000489, PW000465)